# paired small multidrug resistance pump
KEGG ortholog K18924
Symbol: ykkC

[Genes in model organisms]
- Bacillus subtilis subsp. subtilis 168: ykkC, yvdS
